Curated chemical-gene interactions, Comparative Toxicogenomics Database
Organism: Rattus norvegicus

The compound results in decreased expression of mRNA:
- Abce1, Abcf3, Abl2, Abra, Acaa1a, Acaca, Acer2, Ache, Acp4, Acp6, Actl7a, Actl7b, Actn4, Actrt2, Adam19, Adam26a, Adam7, Adarb1, Adcy7, Add1, Adora1, Adra1b, Adra1d, Adra2a, Adra2b, Adra2c, Aff4, Ahctf1, Ahr, Akap3, Akna, Aknad1, Akr1c12l1, Alx3, Ambn, Amigo1, Amn, Ampd2, Angptl4, Ap1s1, Ap2a1, Apc2, Apoa1, Apoa5, Apol9a, Apold1, Aqp11, Arg2, Arhgap25, Arhgap33, Arhgef37, Arhgef4, Arid3b, Armcx6, Arpc2, Asb1, Asgr1, Ash1l, Asic4, Ate1, Atp1b3, Atp2a1, Atp5mc2, Atp5mc3, Atp6v0a1, Atp6v0d1, Atp6v0e2, Avp, Avpr2, B3gat1, B4galnt4, Basp1, Bbs4, Bckdhb, Bcl2l1, Bcl2l10, Bco1, Best2, Bex3, Bicd1, Bmal1, Bmp2, Bpgm, Brcc3, Bsn, Btbd10, Bud13, C1galt1c1, C1qc, C1qtnf1, C2cd2, Cables1, Cacna1d, Cacna1e, Cacna1g, Cacna1i, Cacna2d3, Calb2, Calm3, Calml3, Caly, Camk4, Canx, Ca1, Carm1, Alx1, Cartpt, Cav3, Cbfa2t2, Cbfb, Cby2, Ccdc124, Ccdc187, Ccdc91, Ccdc9b, Ccl19, Ccnl1, Ccr9, Cct7, Cd7, Cdh16, Cdk14, Cdk18, Cdk2ap1, Cdkn1a, Cdon, Ceacam20, Cebpb, Cebpd, Celf5, Cep164, Cfap126, Chad, Chrac1, Chrm1, Chrm4, Chrng, Chst6, Cit, Cldn12, Cldn15, Cldn23, Cldn8, Clvs1, Cngb1, Cnih1, Cnp, Cnppd1, Coa3, Col10a1 (PMID 19167457)
- Col20a1, Col2a1, Col8a1, Comtd1, Cops5, Copz1, Coq8a, Coro1a, Cox6a2, Cox8b, Cpa2, Cpeb1, Cplx2, Crebbp, Crtc2, Crybb1, Cryge, Crym, Csf1r, Csf2rb, Csnk2a2, Cstf1, Cstf2t, Ctrb1, Ctsj, Ctxn1, Cyb5d1, Cyba, Cyp11b3, Cyp17a1, Cyp1a2, Cyp1b1, Cyp26b1, Cyp27a1, Cyrib, Cyyr1, D2hgdh, Dagla, Dbh, Dcaf1, Dcaf15, Dcaf6, Dclk1, Dcst1, Ddit4, Ddx1, Ddx24, Ddx3x, Def8, Defb22, Defb50, Dek, Dgkb, Dhdds, Dio3, Dkc1, Dll1, Dlx2, Dnaaf1, Dnah1, Dnah17, Dnajb13, Dnase2b, Dnm1l, Doc2b, Drd2, Drd3, Drd5, Dusp15, Dusp7, Dusp9, Ebp, Edc4, Eef1g, Eeig2, Efcab11, Efhd2, Efna3, Efnb3, Ehd1, Eif6, Elf1, Eln, Elovl5, Eml1, Engase, Entr1, Epha4, Epha8, Ephb2, Ephx3, Epor, Ercc5, Errfi1, Ces1c, Espn, Etnk1, Etv3, Eva1b, Exosc8, Exph5, Eya4, F10, F12, F2r, F2rl1, F2rl2, F2rl3, Faim2, Fam120b, Fam151a, Fam168a, Fam20b, Fam98c, Fbll1, Fbn2, Fbxl13, Fbxl2, Fbxo2, Fgf2, Fgl2, Fh, Fhod1, Fibin, Flg, Flt1, Fndc8, Folr1, Fosl1, Fosl2, Foxb1, Foxc2, Foxn1, Foxn4, Foxo3, Foxred2, Frem2, Frmd4a, Frmd4b, Gab2, Gabrq, Galnt16, Gapdhs, Garin1b, Gas2, Gast, Gbx2, Gclm, Gdap1, Gdf15 (PMID 19167457)
- Gdf5, Gdf7, Ghdc, Ghrh, Gja4, Gjb1, Gjb4, Gjb5, Gjd4, Gnal, Gng2, Gosr1, Gosr2, Gp1bb, Gpatch2, Gpr15, Gpr153, Gpr156, Gpr162, Gpr22, Gpr3, Gprasp3, Gprin1, Gpsm1, Gpsm3, Gpx6, Grb10, Grem1, Grem2, Grik1, Grin1, Grin2d, Grk1, Grk6, Gstm5, Gsx1, Gtf2h2, Gys1, Gys2, Gzmb, H2ab2, Hand1, Hapln4, Havcr1, Havcr2, Hbe1, Hdac1, Hdac2, Hdac5, Hecw2, Hes3, Hif3a, Hjurp, Hlcs, Hmgcl, Hmgn1, Hmx2, Hnf4a, Hoga1, Hopx, Hoxc5, Hrh4, Hsd11b2, Hspa1l, Hspb3, Hspb7, Htr5b, Hyal2, Hykk, Idh3b, Ifi30, Ift27, Ift43, Iftap, Igf1, Igfbp1, Igfbp3, Igfbp5, Igsf3, Il1b, Il22ra1, Il2rg, Il33, Hacl2, Impa2, Inhba, Inpp4b, Ints7, Ipo5, Iqgap3, Irak1bp1, Irf2bpl, Irf7, Isca1, Itga7, Itgb1bp2, Itgb3, Jade2, Jchain, Jph1, Kalrn, Kat14, Kcng2, Kctd13, Kel, Kiaa1671, Kifc3, Kirrel1, Klf11, Klf15, Klf7, Klhl7, Klk1, Klk1c10, Klk9, Kmt5b, Krt13, Krtap3-3, Ky, Lactb, Lamb3, Lancl1, Larp6, Lats2, Lcn5, Lemd3, Lhfpl4, Lhfpl6, Lhx3, Lig3, Lim2, Limd2, Limk1, Lin28a, Lipc, Lmo3, Lnpep, Lnx2, Lpar1, Lpo, Lratd1, Lrfn1, Lrp1, Lrpprc, Lrrc15, Lrrc27, Lrrc3, Lrrc42, Lrrc63, Ly49s7 (PMID 19167457)
- Ly6g5c, Ly6g6d, Lyar, Lyl1, Lynx1, Lypd2, Lypla1, Maff, Map3k10, Map3k4, Map3k6, Marchf11, Marchf3, Masp1, Matn1, Mb, Mbp, Mc3r, Mdfic, Mecp2, Med13, Med21, Med24, Med27, Met, Mex3a, Mfap2, Mfhas1, Mgp, Mixl1, Mlf2, Mmachc, Mmd2, Mmp24, Mmp25, Mmp28, Mpp3, Mpped1, Mras, Mrpl1, Mrpl21, Msh5, Msx3, Mterf3, Mtm1, Mtrex, Mtss1, Muc6, Mvb12b, Mxd1, Myadml2, Myh3, Myl7, Mylk2, Myo10, Myo1a, Myo3b, N4bp3, Naa35, Naxe, Ndufb3, Nectin1, Nemp2, Neurod2, Neurod6, Nfil3, Nfkbia, Nfkbiz, Nherf1, Nherf2, Nkrf, Nkx3-1, Nlgn3, Notch2, Nppa, Npr3, Npvf, Nr4a3, Nr5a2, Nrg2, Nrgn, Nrsn1, Nsg1, Ntm, Ntn5, Ntrk3, Ntsr2, Nudt4, Nup98, Nxn, Nxt1, Oaz2, Oaz3, Odc1, Ogdhl, Oit3, Olfm2, Olr1191, Olr1198, Olr551, Olr59, Opcml, Oprd1, Or10a2, Or10ag59b, Or10g1b, Or10j3b, Or11h23b, Or13a27e, Or13c7e, Or13p5, Or14j5e, Or14n1, Or1a1, Or1e22, Or1e32, Or1f20, Or1f30, Or1f45, Or1j19, Or1j22, Or1p1, Or1p1e, Or2a57, Or2av9, Or2d2b, Or2d36b, Or2h2, Or2n1i, Or2t45, Or2w6, Or2y11, Or2y1d, Or2z2, Or4a47, Or4a69, Or4c103, Or4c121, Or4f53b, Or4f58, Or4f60, Or4f60b, Or4k48, Or4n4, Or4x11, Or4x13, Or51f4, Or51r1, Or52e15c, Or52s1b (PMID 19167457)
- Or56a5, Or5aq1d, Or5aq7, Or5b106, Or5bb12, Or5h17c, Or5h26, Or5l14b, Or5p5b, Or5p66, Or6b1, Or6b2, Or6c214b, Or6c35d, Or6c69b, Or6c6i, Or6c76b, Or6e1, Or6f2, Or6x1, Or6y1, Or7g23, Or7g30, Or7g34b, Or7h7, Or8b1b, Or8c10b, Or8g26, Or8u3, Or9i1b, Or9s27, Osbp2, Osr1, Ostc, Otop1, Otop3, Oxnad1, P2rx2, P4htm, Pabpc4l, Pabpn1l, Pacs1, Pacsin3, Padi3, Paip1, Pak3, Papolg, Pappa, Patz1, Pax6, Pbp2, Pcdh10, Pcdhb3, Pcdhga5, Pdcl3, Pde10a, Pde1b, Pde4d, Pdgfrb, Pdha2, Pdzd7, Pdzk1, Pdzk1ip1, Pdzrn4, Pebp1, Per1, Pf4, Pfas, Pgam2, Pgbd5, Phox2a, Pi15, Pip5k1a, Pipox, Pkia, Pkp1, Plagl1, Plp1, Pls3, Plxdc1, Plxna2, Pnma5, Polr1g, Polr2a, Popdc2, Porcn, Pou2f1, Pou2f3, Ppargc1a, Ppfia2, Ppil3, Ppl, Ppm1f, Ppp1r1c, Ppp2r1a, Ppp2r1b, Pprc1, Prkacb, Prkag3, Prkar1b, Prkar2a, Prkce, Prkci, Prkg1, Prkn, Prl8a3, Prmt7, Oprpn, Prox1, Prp2, Prph2, Prb3, Prrc2b, Prrt2, Prss16, Psg16, Psma7, Psmb8, Psmb9, Pspn, Psx1, Ptgdr2, Ptger1, Ptgr1, Ptp4a1, Ptprq, Purg, Pwwp3a, Pycr2, Rab19, Rab1-ps1, Rab31, Rab3b, Rabif, Ran, Ranbp10, Ranbp17, Rap1b, Rasa3, Rasgrf1, Raver1, Rbm42, Rcc2, Rcn1, Reg3g, Rell2, Rem2, Rest, Rfc5, Rftn1 (PMID 19167457)
- Rfx3, Rgs11, Rhobtb1, Rhpn2, Rnase11, Rnf13, Rnf19a, Rnf4, Rnf43, Romo1, Rorc, Rpl14, Rpl19-ps25, Rpl28l2, Rpl3, Rpl35, Rpl36, Rplp0, Rps10l2, Rps11, Rps2, Rps28, Rpsa, Rpusd4, Rsph9, Rspo1, RT1-M5, Rtn4rl2, Ryr3, S100b, S100z, Samd12, Samd4b, Sap18, Satb2, Scd, Scd2, Sclt1, Scmh1, Scn10a, Sdc3, Sdf2l1, Sec24a, Sema6d, Sema7a, Senp8, Septin3, Serpina3c, Serpina5, Sh3gl3, Sh3pxd2a, Sh3rf3, Sh3tc2, Sik1, Six1, Skp2, Slc12a6, Slc14a1, Slc17a1, Slc17a6, Slc20a2, Slc22a4, Slc22a7, Slc28a3, Slc29a4, Slc2a5, Slc31a1, Slc31a2, Slc39a1, Slc45a4, Slc47a1, Slc4a1, Slc6a18, Slc6a21, Slc8a1, Slc9a8, Slitrk1, Slmap, Smim38, Smpd2, Smpdl3a, Smptb, Smtnl1, Smug1, Snap25, Snrnp25, Snrpg, Snta1, Snx8, Sod2, Sox6, Sp9, Spaca4, Spata20, Spata6l, Spem1, Spry4, Spsb1, Spta1, Src, Srcap, Srcin1, Srd5a2, Srf, Srgap2, Srp68, Srrm3, Srsf6, Srsf7, Sstr2, St6gal1, Stac2, Stk11, Stmn2, Sumo3, Susd5, Sybu, Syn1, Syne1, Syt8, Taar7h, Tacr1, Taf12, Taf4b, Tapbp, Tas2r118, Tbata, Tbc1d24, Tbce, Tcea3, Tcerg1l, Tcf4, Tenm4, Tes, Tg, Tgfbi, Tgm2, Thap11, Thbs4, Tigd3, Timm8a2, Tinf2, Tlr7, Tlx2, Tmc2, Tmc5, Tmed5, Tmed9, Tmem147, Tmem151b (PMID 19167457)
- Tmem213, Tmem214, Tmem273, Cdc50b, Tmem43, Tmem74, Tmprss3, Tnnc1, Tollip, Tp53, Tp53inp2, Tpd52l3, Tpo, Tpst2, Tra2b, Trappc2l, Treml1, Mlnr, Trim14, Trim16, Trim17, Trim23, Trim54, Tshz1, Tspan12, Ttbk2, Ttc34, Ttll7, Ttyh2, Txn1, Txnip, U2surp, Uba5, Ubald2, Ubqln2, Ubxn10, Uhrf1, Unc5d, Uncx, Csde1, Upb1, Upk3a, Uts2r, Vangl1, Vangl2, Vdac1, Veph1, Vgll2, Vkorc1, Vmac, Vom2r60, Vom2r73, Vopp1, Vps25, Vsig2, Vwa5b2, Wdr19, Wdr86, Wnt3, Xpr1, Yes1, Yipf3, Zbtb38, Zbtb39, Zc3hav1l, Zcchc24, Zfp136, Zfp266, Zfp275, Zfp282, Zfp36, Zfp575, Zfp609, Zfp629, Zfp870, Zfp91, Zfpm1, Zhx2, Zxdc (PMID 19167457)
- Bdnf (PMID 29191454)

The compound results in increased expression of mRNA:
- 1700009N14Rikl, Aaas, Abhd8, Abl1, Ablim2, Acbd4, Acot1, Acy1, Adam8, Adamtsl2, Adamtsl4, Adgre5, Adhfe1, Adrb1, Aebp1, Agap1, Agap3, Ahcyl1, Aifm2, Akr1b1-ps1, Akt1s1, Akt2, Aldh16a1, Aldh1a7, Aldh4a1, Aldoart2, Alox15, Als2cl, Ankrd13a, Ankrd33b, Anks1a, Anpep, Anxa6, Ap1b1, Ap1m1, Apba2, Apoa1, Aqp3, Arfip2, Por, Arhgap27, Arhgap31, Arhgef11, Arhgef12, Arhgef18, Arhgef28, Arhgef7, Armc6, Armcx1, Arrdc2, Arsb, Arsl, Asb6, Asic1, Atg16l1, Atp13a2, Atp2a3, Atxn2l, Axin2, B4galt2, Baiap2, Baz2a, Bbs1, Bcam, Bcar1, Bcas3, Bdh1, Bean1, Borcs8, Btbd2, C2, C2cd2l, C2cd4d, C6, Ca5a, Camk1g, Capn1, Card10, Caskin2, Casp8ap2, Ccdc136, Ccdc22, Ccdc33, Ccdc60, Ccdc77, Cchcr1, Ccl12, Ccl7, Ccm2, Ccn1, Ccnf, Cct6a, Cd19, Cd6, Cd79b, Cdc25b, Cdc42bpb, Cdc42bpg, Cdc42se1, Cdk11b, Cdt1, Cebpa, Cep89, Cfap210, Chst1, Chst15, Chst2, Cited2, Cklf, Clcf1, Cldn9, Clec4a1, Clip3, Clptm1, Cnn1, Cnot4, Cnpy3, Coch, Col23a1, Col4a2, Col5a1, Col7a1, Crat, Crlf1, Cry2, Csnk1g2, Ctdnep1, Ctnnb1, Cts7l2, Cuedc1, Cyb5r3, Cyp2a3, Cyp2b21, Cyp2b15, Cyp2b3, Cyp2e1, Cyp2u1, Dact2, Dbp, Dctn1, Ddx11, Ddx23, Dennd3, Dhx36, Dlk2, Dlx5, Dmrta2, Dmtn, Doc2g, Dpp9, Dsn1 (PMID 19167457)
- Dtnb, Dusp3, Dyrk2, Eef2k, Eepd1, Egln2, Ehbp1l1, Ehd3, Ehmt2, Eif3b, Eng, Entrep1, Ephb3, Epn2, Ercc4, Ess2, Etv4, Etv5, Exoc3l1, Fam13b, Fam234a, Farp1, Fbxo39, Fbxw5, Fcnb, Fes, Fgd2, Fgfr4, Fhip2b, Fkbp4, Flnb, Fmnl1, Fmo3, Fndc7, Fntb, Fos, Fstl3, Fxr2, Fzd2, Gas7, Gatad2a, Gda, Giot1, Gipc1, Gipc2, Glis2, Glmn, Glp1r, Gmnn, Gna12, Gna15, Gnb2, Golga3, Got2, Gpbp1, Gpr146, Gpr157, Gpx3, Grina, Gstm4, Gstt3, Gtf2ird1, Gtf3c1, Gtpbp2, Gtse1, H2BC15, H2bc21, Hacl1, Hamp, Haus7, Hcrt, Hdac7, Helz2, Hint3, Hip1r, Hivep1, Hjv, Hk1, Hlx, Hnrnpll, Hpcal1, Hpn, Hps1, Hs6st1, Hspa12b, Hspa8, Hspd1l2, Htra3, Idi1, Ier5l, Iffo1, Ighmbp2, Il17ra, Il21r, Il4r, Inppl1, Irx1, Irx3, Itgam, Itpr3, Itsn1, Ivd, Jag2, Junb, Jund, Jup, Kansl3, Kcnn3, Kcnq1, Kdm6b, Keap1, Kif20b, Kif26a, Kifc3, Klc3, Klhdc3, Klhdc8b, Klhl18, Klhl21, Klhl22, Klhl25, Klhl42, Klrc2, Kmt5c, Krt8, KRTAP6-2, Lamc2, Ldb3, Ldhb, Lemd2, Lilrb3, Lipogenin, Lix1l, Llgl1, Llgl2, Lrp5, Lrrc10b, Lrrc24, Lrrc47, Lrrc8b, Lrrk1, Ltbr, Ly6al, Lzts2, Man1b1, Map1lc3b, Map3k1, Map3k3, Map4k2, Map6 (PMID 19167457)
- Mapk8ip1, Mapk8ip3, Mapkapk3, Marcksl1, Mast2, Mbd6, Mboat7, Mcam, Mcat, Mcf2l, Mcm2, Mcm5, Mcrs1, Meig1, Meis3, Mfap4, Mgat4b, Mill1, Mlc1, Mob4, Mocs1, Ms4a4c, Msl3, Mtmr14, Muc5b, Mybpc3, Mynn, Myo7a, Myo9b, Myof, Naa11, Nagpa, Nbr1, Ncoa3, Ncoa6, Ncor1, Ndufc2, Nell2, Nfix, Nfrkb, Ngfr, Nherf2, Niban2, Ninj2, Nisch, Nlrx1, Nomo1, Nos3, Npbwr1, Nphp4, Npy, Nr1d1, Nr1d2, Nsmf, Nucb1, Nup62, Olr1, Omp, Or10c1, Or14a258, Or1f26, Or4c35, Or52h7, Or52p1, Or5w11, Or5w22, Or6k14, Or7a36, Or7g21, Orai1, Osbpl10, Osbpl5, P3h3, P3h4, Palm2akap2, Pan3, Pax2, Pcdh17, Pcyt2, Pde4c, Pde6h, Pdgfb, Pdzd2, Per2, Per3, Pex6, Phc2, Phldb3, Piezo1, Pik3cd, Pik3ip1, Pik3r2, Pimreg, Pkdcc, Pkn3, Pla2g15, Pla2g1b, Pla2g2a, Pla2g6, Plagl2, Plcb1, Plcg2, Pld2, Plekhg2, Plekhh1, Plekho2, Plk3, Plk5, Plod1, Pltp, Plvap, Plxnb2, Pnpo, Polm, Pp2d1, Ppp1r12c, Ppp1r14bl, Ppp1r15a, Ppp1r37, Ppp2r5a, Ppp2r5b, Ppp2r5d, Ppp5c, Prex1, Prickle3, Prkd2, Prmt2, Prrc2a, Prx, Psmd6, Ptch2, Ptpn12, Pwwp2a, Qki, Qsox1, Rab11fip1, Rab15, Rab3a, Rab3gap2, Rab3il1, Rapgef3, Rasgrp2, Rbm14, Rbpms, Retnla, Retreg2, Rexo1, Rgl2, Rgs12, Rgs3 (PMID 19167457)
- Rhbdf2, Ripor1, Rnf187, Rnf215, Rpl23a-ps6, Rpl29-ps23, Rpl37al2, Rps11-ps1, Rps15, Rps6ka4, Rrp7a, Rsph6a, RT1-Bb, RT1-CE10, RT1-CE2, RT1-DOb, Rt1-ec2, RT1-S3, RT1-T18, Rtn4ip1, Rtn4rl1, Rundc1, Runx2, Rxrb, S1pr4, Sart3, Sbno2, Scgb1a1, Scnn1a, Scyl1, Sdc4, Sec14l1, Sec14l2, Sele, Selenbp1, Selenoo, Serpina1, Serpinf2, Setd5, Setd6, Sf3b2, Sgsm2, Sh2b1, Sh2d3c, Sh3bp2, Shank3, Shmt1, Shroom3, Sirt6, Slc12a8, Slc24a4, Slc25a1, Slc25a39, Slc25a42, Slc27a4, Slc2a8, Slc35e4, Slc37a1, Slc38a10, Slc39a8, Slc43a1, Slc44a2, Slc48a1, Slc6a8, Slco2a1, Smad6, Smarca4, Smtn, Snrnp48, Snx33, Sox17, Sox18, Sp5, Sphk1, Srebf1, Srpk1, St3gal3, Stard8, Stk32a, Strn4, Stx5, Supt16h, Tab2, Taf6l, Tal1, Tbkbp1, Tbx1, Tbx2, Tbx4, Tbxa2r, Tcn2, Tcp11, Tef, Telo2, Tesc, Tex264, Tgfb1i1, Thsd1, Tie1, Tkfc, Tlnrd1, Tm4sf5, Tmcc2, Tmem259, Tmod4, Tnip1, Tns1, Tom1, Tp53i11, Tpcn1, Tpd52l1, Traf6, Trafd1, Trappc10, Trib1, Trim11, Trim28, Trio, Trmt1, Trmt10a, Trpc4ap, Trpm4, Tspan4, Tspoap1, Ttc22, Txndc11, Ube2o, Ubqln4, Ubtf, Ulk1, Unc45b, Usf2, Usp32, Usp5, Vamp2, Vars1, Vegfa, Vegfb, Vill, Vps11, Washc4, Wdr6, Whrn, Wnk4, Wnt5b, Wnt7a, Wscd1, Xdh, Xkr4, Xrn1 (PMID 19167457)
- Ypel4, Zbtb20, Zbtb21, Zbtb43, Zbtb47, Zbtb49, Zfp13, Zfp142, Zfp219, Zfp36, Zfp36l2, Zfp574, Zfp703, Zfp775, Zfyve9, Zmiz2, Zmym3, Zp2 (PMID 19167457)
- Ccl17, Ccl2, Ccl22, Ccl3, Ccl6, Ccl9, Ctsk, Cxcl1, Cxcl2, Cxcl3, Cxcl6, Lcn2, Mmp12, Mmp7, Orm1, S100a9, Slc26a4, Sod2, Spp1, Tnfsf4 (PMID 20471445)
- Ogg1 (PMID 19479010)

The compound affects the expression of mRNA:
- Arhgap10, Arl4d, Atf6, Atp6ap2, Bbx, Cachd1, Cemip2, Ckm, Cytl1, Dbndd2, Dhx16, Dnajb5, Edn3, Eef1a2, Ergic2, Fkbp5, Gpihbp1, Hes5, Hspa1a, Kdm4c, Klf9, Mfsd2a, Mospd2, Muc4, Myom2, Ncl-ps1, Ngf, Ogt, Pde4dip, Pikfyve, Ptms, Ptp4a3, Rgs17, Rhobtb2, Rpl19, Slc12a7, Slco1b2, Sln, Spetex2a, Tent5b, Tmem8b, Tmtc1, Tsc22d3, Usp2, Xylb, Zbtb16 (PMID 19167457)

The compound results in decreased expression of protein:
- Bdnf (PMID 29191454)

Effects on cell and tissue processes:
- the compound inhibits the reaction [Levodopa results in increased apoptotic process], in Adrenal Glands, Chromaffin Cells, Cells, Cultured (PMID 12478620)
- the compound inhibits the reaction [Streptozocin results in increased apoptotic process] (PMID 21163323)
- [the compound results in increased abundance of Antioxidants] which results in increased cell redox homeostasis, in Hippocampus (PMID 29191454)
- the compound analog results in decreased mast cell degranulation, in Basophils, Cell Line, Tumor (PMID 24910985)
- the compound results in decreased mast cell degranulation, in Basophils, Cell Line, Tumor (PMID 24910985)
- the compound affects regulation of reactive oxygen species metabolic process, in Hippocampus (PMID 29191454)
- [the compound affects regulation of reactive oxygen species metabolic process] which results in decreased abundance of Reactive Oxygen Species, in Hippocampus (PMID 29191454)
- the compound inhibits the reaction [Streptozocin results in increased response to oxidative stress] (PMID 21163323)

Compound: fullerene C60 (MeSH C069837)
